4-oxoretinoic acid
Nucella lapillus, Comparative Toxicogenomics Database, MeSH C002202

Interactions in context:
- 4-oxoretinoic acid results in increased activity of [RAR protein binds to RXRA protein] (PMID 30639747)

Effects on cell and tissue processes:
- [4-oxoretinoic acid results in increased activity of [RAR protein binds to RXRA protein]] which results in increased negative regulation of DNA-templated transcription, in COS Cells (PMID 30639747)
